Curated model of A. baumannii AB5075 (BioModels MODEL2406250009): Citrate cycle (TCA cycle)
Organism: Acinetobacter baumannii AB5075
8 reactions and 10 genes.
The model assigns no subsystems; reactions are grouped by the KEGG pathway of their KEGG reaction, so a group may be only a fragment of its pathway.

- Fumarate + H2O ⇌ L-Malate in the cytosol. Fumarase (EC 4.2.1.2), encoded by ABUW_1722 or ABUW_3397.
- L-Malate + Nicotinamide adenine dinucleotide ⇌ H+ + Nicotinamide adenine dinucleotide - reduced + Oxaloacetate in the cytosol. Malate dehydrogenase (EC 1.1.1.37, 1.1.1.299), encoded by ABUW_0467.
- Acetyl-CoA + H2O + Oxaloacetate → Citrate + Coenzyme A + H+ in the cytosol. Citrate synthase (EC 2.3.3.3, 2.3.3.1, 2.3.3.16), encoded by ABUW_0867.
- Citrate ⇌ Cis-Aconitate + H2O in the cytosol. Aconitase (half-reaction A, Citrate hydro-lyase) (EC 4.2.1.3), encoded by ABUW_1593 or ABUW_3346.
- Cis-Aconitate + H2O ⇌ Isocitrate in the cytosol. Aconitase (half-reaction B, Isocitrate hydro-lyase) (EC 4.2.1.3), encoded by ABUW_1593 or ABUW_3346.
- ATP + Oxaloacetate → ADP + CO2 + Phosphoenolpyruvate in the cytosol. Phosphoenolpyruvate carboxykinase (EC 4.1.1.49), encoded by ABUW_0913.
- Acetate + Succinyl-CoA ⇌ Acetyl-CoA + Succinate in the cytosol. Succinyl-CoA:acetate CoA transferase (EC 2.8.3.18), encoded by ABUW_0255.
- ATP + Coenzyme A + Succinate ⇌ ADP + Phosphate + Succinyl-CoA in the cytosol. Succinyl-CoA synthetase (ADP-forming) (EC 6.2.1.5), encoded by ABUW_0876 or (ABUW_0875 and ABUW_0876).